# NUDT3, nudix (nucleoside diphosphate linked moiety X)-type motif 3 (Homo sapiens)

Lipid-related gene in the LIPID MAPS Proteome Database (LMP004856). Gene ID 11165. UniProt O95989.

Synonyms: DIPP; DIPP-1; DIPP1
Map Location: 6p21.2
EC Number: 3.6.1.52
Summary: NUDT3 belongs to the MutT, or Nudix, protein family. Nudix proteins act as homeostatic checkpoints at important stages in nucleoside phosphate metabolic pathways, guarding against elevated levels of potentially dangerous intermediates, like 8-oxo-dGTP, which promotes AT-to-CG transversions (Safrany et al., 1998 [PubMed 9822604]).[supplied by OMIM, Feb 2011]
Biophysicochemical Properties: Kinetic parameters: KM=5.9 uM for Ap6A {ECO
Catalytic Activity: Diphospho-myo-inositol polyphosphate + H(2)O = myo-inositol polyphosphate + phosphate. {ECO
Cofactor: Name=Mg(2+); Xref=ChEBI
Enzyme Regulation: Inhibited by fluoride and InsP6.
Function: Cleaves a beta-phosphate from the diphosphate groups in PP-InsP5 (diphosphoinositol pentakisphosphate) and [PP]2-InsP4 (bisdiphosphoinositol tetrakisphosphate), suggesting that it may play a role in signal transduction. InsP6 (inositol hexakisphophate) is not a substrate. Acts as a negative regulator of the ERK1/2 pathway. Also able to catalyze the hydrolysis of dinucleoside oligophosphates, with Ap6A and Ap5A being the preferred substrates. The major reaction products are ADP and p4a from Ap6A and ADP and ATP from Ap5A. Also able to hydrolyze 5- phosphoribose 1-diphosphate.
Similarity: Belongs to the Nudix hydrolase family. DIPP subfamily.
Similarity: Contains 1 nudix hydrolase domain.
Subcellular Location: Cytoplasm .
Subunit: Monomer.
Tissue Specificity: Widely expressed. Expressed at higher level in brain, heart, pancreas and liver. Also expressed in placenta, lung and kidney.
Reactome pathways: Inositol phosphate metabolism; Metabolism; Synthesis of pyrophosphates in the cytosol
GO function: diphosphoinositol-polyphosphate diphosphatase activity (IDA); inositol-1,5-bisdiphosphate-2,3,4,6-tetrakisphosphate 1-diphosphatase activity (IEA); inositol-1,5-bisdiphosphate-2,3,4,6-tetrakisphosphate 5-diphosphatase activity (IEA); inositol-1-diphosphate-2,3,4,5,6-pentakisphosphate diphosphatase activity (IEA); inositol-3,5-bisdiphosphate-2,3,4,6-tetrakisphosphate 5-diphosphatase activity (IEA); inositol-3-diphosphate-1,2,4,5,6-pentakisphosphate diphosphatase activity (IEA); inositol-5-diphosphate-1,2,3,4,6-pentakisphosphate diphosphatase activity (IEA); inositol diphosphate tetrakisphosphate diphosphatase activity (IEA); magnesium ion binding (IDA)
GO process: cell-cell signaling (TAS); diadenosine polyphosphate catabolic process (TAS); diphosphoinositol polyphosphate catabolic process (IDA); inositol phosphate metabolic process (TAS); small molecule metabolic process (TAS)
GO component: cytosol (TAS); extracellular vesicular exosome (IDA)
Domains: NUDIX hydrolase domain; NUDIX hydrolase domain-like; NUDIX hydrolase, conserved site